Text mining of the figure suggests these Homo sapiens genes: PAK3, APP, DLX4, MAPT

Caption: Schematic of a signal transduction pathway activated by FAD mutations of APP. In the normal cell, the function of APP is tightly regulated by the binding of its ligand (portrayed in the figure as a trapezoid). FAD APP is relieved of such constraints, and, together with PAK3, Go, and APP-BP1, causes aberrant neuronal DNA synthesis and apoptosis.
Paper: Dysfunction of Amyloid Precursor Protein Signaling in Neurons Leads to DNA Synthesis and Apoptosis. Rachael L. Neve, et al. Biochim Biophys Acta. ;1772(4):430-437. PMC1862818, F3a
Pathway figure: Dysfunction of Amyloid Precursor Protein Signaling in Neurons Leads to DNA Synthesis and Apoptosis
